Organism: Arabidopsis thaliana
Source: AraCyc PMN 17

Reaction steps:
1. a (5Z)-alkan-5-enoyl-CoA + dioxygen => a (2E,5Z)-alka-2,5-dienoyl-CoA + hydrogen peroxide (EC 1.3.3.6)
   enzyme: acyl-CoA oxidase, encoded by AT1G06290; located in peroxisome; evidence: PMID 15743450. Note: Arabidopsis thaliana has six acyl-CoA oxidase (ACX) genes. In vitro enzyme assays have determined substrate specificities for ACX1 (long chain), ACX2 (very-long chain), ACX3 (medium chain) and ACX4 (short chain). In vivo studies of enzyme activities using each ACX mutants confirmed in vitro results [PMID 15743450].
   enzyme: acyl-CoA oxidase, encoded by AT5G65110.1, AT3G51840.1, ACX1 (AT4G16760.1)
2. a (2E,5Z)-alka-2,5-dienoyl-CoA <=> a (3E,5Z)-alka-3,5-dienoyl-CoA (EC 5.3.3.8)
   no enzyme is linked to this step in the database
3. a (3E,5Z)-alka-3,5-dienoyl-CoA => a (2E,4E)-alka-2,4-dienoyl-CoA (EC 5.3.3.21)
   enzyme: delta3,5-delta2,4-dienoyl-CoA isomerase, encoded by AT5G43280; located in peroxisome
4. a (2E,4E)-alka-2,4-dienoyl-CoA + NADPH + H+ => a (3E)-alk-3-enoyl-CoA + NADP+ (EC 1.3.1.124)
   enzyme: 2,4-dienoyl-CoA reductase [(3E)-enoyl-CoA-producing], encoded by AT3G12800, AT2G07640, AT1G36580
5. a (3E)-alk-3-enoyl-CoA <=> a trans-2-enoyl-CoA (EC 5.3.3.8)
   enzyme: Peroxisomal fatty acid beta-oxidation multifunctional protein MFP2, encoded by AT3G06860
   enzyme: delta3, delta2-enoyl-CoA isomerase, encoded by AT1G65520, AT4G14440; evidence: PMID 18657232. Note: There are three genes in the Arabidopsis genome encoding delta3-delta2-enoyl-CoA isomerase. Functional complementation experiment of a yeast mutant indicated all three genes are functional. In vitro enzyme assay also confirmed activity of ECI2 and ECI3. However, unlike ECI1 and ECI2 which are located in the peroxisome, ECI3 is located in the cytosol, not a location where fatty acid degradation occurs. It was speculated that ECI3 may still function in the cis/trans isomerization of similar double bonds of cytosolic metabolites.
   enzyme: Delta(3)-Delta(2)-enoyl-CoA isomerase, encoded by AIM1 (AT4G29010)
   enzyme: delta3, delta2-enoyl-CoA isomerase, encoded by IBR10 (AT4G14430); evidence: PMID 18657232, 17951448, 18725356. Note: ECI2 along with two other genes (ECI1, ECI3) in the Arabidopsis genome encode delta3-delta2-enoyl-CoA isomerases [PMID 18657232]. Functional complementation experiments using a yeast mutant indicate that all three genes are functional. In vitro enzyme assays confirm the activity of ECI2 and ECI3. ECI1 and ECI2 are located in the peroxisome [PMID 17951448]. The gene encoding this enzyme was also identified in a screen for indole-3-butyric acid (IBA)-resistant mutants [PMID 18725356] and called IBR3. This enzyme is predicted to catalyze a step in a β-oxidation-like conversion of the IBA storage compound to the biologically active auxin, indole-3-acetic acid (IAA) [PMID 18725356].

Genes (15): ACX3, ACX2, ACX4, ACX1, DCI1, SDRB, AT2G07640, AT1G36580, MFP2, ECI1, AIM1, HCD1, IBR10, AT3G06690, ACX6

This is the pathway fatty acid β-oxidation V (unsaturated, odd number, di-isomerase-dependent)

Identifier: PWY-6837
Pathway class: Fatty Acid Degradation
References: PMID 16040662, 10455114

Summary:
Supporting evidence for this pathway in Arabidopsis thaliana col: Enzyme(s) that catalyzes one or more of the key reactions in this pathway were predicted in Arabidopsis thaliana col. Summary from MetaCyc: This is an alternative degradation route of fatty acids with cis-double bonds on odd-number carbons, for example, oleate, that was proposed after the identification of EC 5.3.3.21, from yeast [PMID 10455114]. The physiological role of the yeast DCI1 however remains unclear since yeast mutants with a deletion in DCI1 showed no deficiency in utilization of oleate [PMID 10455114]. Later, this pathway was thought to be present in Arabidopsis based on the identification of the Arabidopsis DCI1 [PMID 16040662, 17434787]. No genetics data are available for the Arabidopsis DCI1 thus its physiological role in fatty acid degradation is still unclear. In this pathway, unsaturated fatty acids with cis-double bonds on odd-number carbons (i.e. a double bond on the 9th position in the case of oleate) are converted to cis-5-enoyl-CoA after two rounds of core beta oxidation cycle. Instead of continuing for another round of core beta-oxidation cycle which would yield cis-3-enoyl-CoA to enter fatty acid β-oxidation III (unsaturated, odd number), cis-5-enoyl-CoA once being oxidized to trans-2,cis-5-dienoyl-CoA exits the core beta oxidation. It is converted to trans-3,cis-5-dienoyl-CoA by delta3,delta2-enoyl-CoA isomerase. Trans-3,cis-5-dienoyl-CoA is then converted by the di-isomerase delta3,5-delta2,4-dienoyl-CoA isomerase to trans-2,trans-4-dienoyl-CoA. The latter is further converted to trans-3-enoyl-CoA by 2,4-dienoyl-CoA reductase. Finally, trans-3-enoyl-CoA is converted to trans-2-enoyl-CoA to reenter core beta oxidation for complete degradation.
